Possible Caenorhabditis elegans genes, matched automatically to the figure's text: daf-36, daf-9, daf-12, din-1, daf-2, daf-16

Caption: Dauer and germ-line longevity pathways. Δ4-dafachronic acid inhibits longevity in the dauer pathways but promotes it in the germ-line longevity pathway, showing a dependence on signaling context. Germ-line signaling is DAF-16/FOXO-dependent, whereas dauer signaling can be rendered DAF-16/FOXO-independent. Both contexts require DAF-12/nuclear hormone receptor. (A) Dauer longevity. Liganded DAF-12 promotes reproductive development and short life, whereas unliganded DAF-12 together with corepressor DIN-1 promote stress resistance and longevity. (B) Germ-line longevity. In the absence of signals from the germ line, liganded DAF-12, together with nuclear localized DAF-16/FOXO, promote longevity.
Paper: A bile acid-like steroid modulates Caenorhabditis elegans lifespan through nuclear receptor signaling. Birgit Gerisch, et al. Proc Natl Acad Sci U S A. 2007 Mar 20;104(12):5014-5019. PMC1821127, Fig. 1
Pathway figure: Dauer and germ-line longevity pathways
